L-histidine biosynthesis in Staphylococcus haemolyticus (strain JCSC1435)

Class: Amino-acid biosynthesis

Sub-pathway: L-histidine from 5-phospho-alpha-D-ribose 1-diphosphate
Step 7 of 9: Histidinol-phosphate aminotransferase, gene hisC (SH2169), UniProt Q4L4E7, EC 2.6.1.9
  L-histidinol phosphate + 2-oxoglutarate = 3-(imidazol-4-yl)-2-oxopropyl phosphate + L-glutamate [RHEA:23744]
  Cofactors: pyridoxal 5'-phosphate
  Evidence for the pathway: by sequence model
